Candidate Homo sapiens genes, from OCR of the figure and alias matching: RBP1, STRA6, LRAT, CYP26A1, FABP5

Caption: Retinoic acid (RA) is the downstream metabolite of retinol, which is initially taken up into the cell by STRA6 (1). Once inside, retinol binds to cellular retinol-binding protein 1 (CRBP1), initiating a two-step oxidative process that converts it into functional RA (2, 3). Excess retinol can follow three alternative pathways: it can be stored in the cytoplasm as retinyl ester (8), secreted paracrinally to adjacent tissues (7), or degraded via CYP26A1 (4). As carrier proteins, cellular RA-binding protein 2 (CRABP2) and fatty acid-binding protein (FABP5) maintain a dynamic balance, both binding RA to transport it into the nucleus for downstream gene transcription [15,16]. RA transported by CRABP2 binds to the RXR-RAR heterodimer at the PPRE region, regulating apoptosis and suppressing cell growth (5) [15,16]. Alternatively, RA can activate the FABP5-bound PPARG axis, inducing transcription at the RARE region, which is essential for maintaining basic cell functions and promoting cell growth (6) [18,21,22]. STRA6: stimulated by retinoic acid 6, SDR: short-chain dehydrogenase/reductase, LRAT: lecithin retinol acyltransferase, PPRE: peroxisome proliferator-activated receptor response element, RARE: retinoic acid response element
Paper: Effect of retinoic acid treatment on the retinoic acid signaling pathway in a human siRNA-based aniridia limbal epithelial cell model, in vitro. Shao-Lun Hsu, et al. PLoS One. 2025;20(6). PMC12176239, F1
Pathway figure: RA signaling pathway regulates the dynamic balance of differentiation and proliferation in LECs
